MNXR181621: alcohol dehydrogenase [NAD(P)+]

Reaction: NADH + H(+) + isopimara-7,15-dienal = isopimara-7,15-dienol + NAD(+)
Mass and charge balanced.
Compounds:
- NADH (MNXM10; chebi:57945), C21H27N7O14P2, charge -2, SMILES NC(=O)C1=CN([C@@H]2O[C@H](COP(=O)([O-])OP(=O)([O-])OC[C@H]3O[C@@H](N4C=NC5=C4N=CN=C5N)[C@H](O)[C@@H]3O)[C@@H](O)[C@H]2O)C=CC1
- H(+) (MNXM1; mnx:PROTON), H, charge 1, SMILES [H+]
- isopimara-7,15-dienal (MNXM734844; chebi:52485), C20H30O, charge 0, SMILES C=C[C@@]1(C)CC[C@H]2C(=CC[C@@H]3[C@]2(C)CCC[C@@]3(C)C=O)C1
- isopimara-7,15-dienol (MNXM738434; chebi:52484), C20H32O, charge 0, SMILES C=C[C@@]1(C)CC[C@H]2C(=CC[C@H]3[C@](C)(CO)CCC[C@]23C)C1
- NAD(+) (MNXM8; chebi:57540), C21H26N7O14P2, charge -1, SMILES NC(=O)C1=CC=C[N+]([C@@H]2O[C@H](COP(=O)([O-])OP(=O)([O-])OC[C@H]3O[C@@H](N4C=NC5=C4N=CN=C5N)[C@H](O)[C@@H]3O)[C@@H](O)[C@H]2O)=C1
EC numbers: 1.1.1.71 (alcohol dehydrogenase [NAD(P)(+)])

The same reaction in each source database:
- ModelSEED rxn36295 (alcohol dehydrogenase [NAD(P)+]; ALCOHOL-DEHYDROGENASE-NADP+-RXN.c.metaexp.CPD-8726_CPD-8728_NAD_NADH; alcohol dehydrogenase [NAD(P)]; alcohol:NAD(P)+ oxidoreductase; aldehyde reductase (NADPH/NADH); retinal reductase): NAD + Isopimaradienol = NADH + H+ + Isopimaradienal
